Caption: The involvement of NF-κB in AOH-mediated immunosuppression. A suggested cellular pathway illustrating the consequences of AOH-induced NF-κB suppression on cytokine and miRNA expression resulting in a suppressed immune response
Paper: The mycotoxin alternariol suppresses lipopolysaccharide-induced inflammation in THP-1 derived macrophages targeting the NF-κB signalling pathway. Jessica Kollarova, et al. Arch Toxicol. 2018;92(11):3347-3358. PMC6208963, F6
Pathway figure: The involvement of NFKB in AOH-mediated immunosuppression
